Ortholog: DNA recombination protein RmuC
KEGG ortholog K09760
Symbol: rmuC

Functional classification
- KEGG Orthology (KO) > Not Included in Pathway or Brite > Unclassified: genetic information processing > Replication and repair

Genes in model organisms
- Escherichia coli K-12 MG1655: rmuC
- Pseudomonas aeruginosa PAO1: PA1031

Cross-references
- COG: COG1322

References
- Slupska MM et al. Genes involved in the determination of the rate of inversions at short inverted repeats. Genes Cells 5:425-37 (2000) PMID:10886369
